Automatic matches of the figure's words to Homo sapiens gene names (unchecked): PTEN, TFEB, STAT3, VMP1

Caption: When TFEB was activated and transported into the nuclear in cells, VMP1 transcript was upregulated and VMP1-miR-21 transcript was down-regulated, Meanwhile, pri-miR-21 transcript was also reduced due to the binding of transcription factors to pri-miR-21 promoter were blocked by TFEB-induced high transcriptional activation of VMP1, such as STAT3 (dashed lines). When VMP1 transcription was inhibited by TFEB phosphorylation, both VMP1-miR-21 and pri-miR-21 transcripts were increased. Subsequently, the high expression of miR-21 increased phosphorylation of AKT by inhibiting PTEN, and then phosphorylated AKT promoted phosphorylation of TFEB and repressed its nuclear translocation, leading to VMP1 transcription was further inhibited and miR-21 transcription was further increased (solid lines).
Paper: An autoregulatory feedback loop of miR-21/VMP1 is responsible for the abnormal expression of miR-21 in colorectal cancer cells. Caixia Wang, et al. Cell Death Dis. 2020 Dec;11(12):1067. PMC7736343, F7
Pathway figure: An autoregulatory feedback loop of miR-21/VMP1 is responsible for the abnormal expression of miR-21 in colorectal cancer cells
